Organism: Homo sapiens

Ligands in cell-cell communication lists:
1. APOE (Apolipoprotein E): listed by Baccin 2019 (via LIANA), CellTalkDB, Cellinker (via LIANA), ConnectomeDB2025, EMBRACE (via LIANA), ICELLNET v2, LIANA consensus, LRdb, NicheNet v1, NicheNet v2, OmniPath ligrecextra, Ramilowski 2015, Raredon 2019, connectomeDB2020, iTALK; secreted ligand; literature supported; stimulation; APOE; PMID 24447298, 11327878, 12036962, 20030366, 31677479, 12036960, 15840700
2. APOB (Apolipoprotein B-100): listed by Baccin 2019 (via LIANA), CellTalkDB, Cellinker (via LIANA), ConnectomeDB2025, EMBRACE (via LIANA), ICELLNET v2, LIANA consensus, LRdb, NicheNet v1, NicheNet v2, OmniPath ligrecextra, Ramilowski 2015, connectomeDB2020, iTALK; secreted ligand; literature supported; stimulation; PMID 24447298, 11327878, 12031600, 15840700, 11986215
3. PF4 (Platelet factor 4): listed by Baccin 2019 (via LIANA), CellTalkDB, Cellinker (via LIANA), ConnectomeDB2025, EMBRACE (via LIANA), LIANA consensus, LRdb, NicheNet v1, NicheNet v2, OmniPath ligrecextra, Qiao 2014, Ramilowski 2015, connectomeDB2020, iTALK; secreted ligand; literature supported; stimulation; PMID 11986215
4. LRPAP1 (Alpha-2-macroglobulin receptor-associated protein): listed by CellTalkDB, Cellinker (via LIANA), ConnectomeDB2025, EMBRACE (via LIANA), ICELLNET v2, LIANA consensus, LRdb, NicheNet v1, OmniPath ligrecextra, Ramilowski 2015, connectomeDB2020, iTALK; plasma membrane ligand; literature supported; predicted; PMID 7822276, 16630895, 20030366, 33961781
5. F8 (Coagulation factor VIII): listed by Baccin 2019 (via LIANA), CellTalkDB, ConnectomeDB2025, EMBRACE (via LIANA), LIANA consensus, LRdb, NicheNet v2, OmniPath ligrecextra, Ramilowski 2015, connectomeDB2020, iTALK; secreted ligand; literature supported; PMID 15840700
6. APOA1 (Apolipoprotein A-I): listed by CellTalkDB, ConnectomeDB2025, LIANA consensus, LRdb, NicheNet v1, NicheNet v2, OmniPath ligrecextra; inferred from the human pair; predicted; PMID 16150825
7. APOC3 (Apolipoprotein C-III): listed by CellTalkDB, ConnectomeDB2025, LIANA consensus, LRdb, NicheNet v2, OmniPath ligrecextra; inferred from the human pair; inhibition; PMID 27400128
8. PCSK9 (Proprotein convertase subtilisin/kexin type 9): listed by CellTalkDB, Cellinker (via LIANA), LIANA consensus, LRdb, NicheNet v2, OmniPath ligrecextra; inhibition; PMID 18250299, 18753623, 24440079, 29209441, 22081141, 19001363, 23085658, 17435765, 25613181, 19224862
9. APOA2 (Apolipoprotein A-II): listed by CellTalkDB, LIANA consensus, LRdb, NicheNet v2, OmniPath ligrecextra; PMID 32196115
10. APOA4 (Apolipoprotein A-IV): listed by CellTalkDB, LIANA consensus, LRdb, NicheNet v2, OmniPath ligrecextra; PMID 32196115
11. APOC2 (Apolipoprotein C-II): listed by CellTalkDB, LIANA consensus, LRdb, NicheNet v2, OmniPath ligrecextra; PMID 32196115
12. AVP (Vasopressin-neurophysin 2-copeptin): listed by CellTalkDB, LIANA consensus, LRdb, NicheNet v1, OmniPath ligrecextra; predicted; PMID 32196115
13. EGF (Pro-epidermal growth factor): listed by CellTalkDB, LIANA consensus, LRdb, NicheNet v1, OmniPath ligrecextra; predicted; PMID 32196115
14. TF (Serotransferrin): listed by CellTalkDB, LIANA consensus, LRdb, NicheNet v1, OmniPath ligrecextra; predicted; PMID 32196115
15. WNT5A (Protein Wnt-5a): listed by CellTalkDB, LIANA consensus, LRdb, NicheNet v1, OmniPath ligrecextra; predicted; PMID 32196115
16. ACTR2 (Actin-related protein 2): listed by CellTalkDB, LIANA consensus, LRdb, OmniPath ligrecextra; PMID 32196115
17. ARPC5 (Actin-related protein 2/3 complex subunit 5): listed by CellTalkDB, LIANA consensus, LRdb, OmniPath ligrecextra; PMID 32196115
18. HSPA8 (Heat shock cognate 71 kDa protein): listed by CellTalkDB, LIANA consensus, LRdb, OmniPath ligrecextra; PMID 32196115
19. WNT7A (Protein Wnt-7a): listed by CellPhoneDB (via LIANA), CellTalkDB, LIANA consensus; PMID 32103204
20. RPS27A (Ubiquitin-ribosomal protein eS31 fusion protein): listed by LRdb, OmniPath ligrecextra
21. UBA52 (Ubiquitin-ribosomal protein eL40 fusion protein): listed by LRdb, OmniPath ligrecextra
22. UBB (Polyubiquitin-B): listed by LRdb, OmniPath ligrecextra
23. UBC (Polyubiquitin-C): listed by LRdb, OmniPath ligrecextra
24. ASGR1 (Asialoglycoprotein receptor 1): listed by ConnectomeDB2025; PMID 34508778
25. Cholesterol: listed by MEBOCOST; metabolite receptor; PMID 10974047, 19063703, 26520906, 20090943, 26281596, 32855525, 23221398, 25487149, 24900971, 32220355, 34103960, 16741953, 27247956, 32236613, 25023761, 25394495, 32368969, 14978770, 18162663, 19913121, 28919473, 25403094, 27834848, 24675665, 33757439, 22911757, 29535632, 28762182, 22470048, 23580231, 27735997, 30273964, 31437157, 30566603, 16236385, 33423309, 7600118, 28515357, 24603306, 12213890, 24950000, 10669643, 25231171, 32334376, 23937379, 29988450, 26495026, 28012395, 30195495, 30896554, 9351364, 15523646, 20049331, 15358785, 22962999, 22544571, 25797218, 27442011, 20857860, 30584280, 34347016, 28469073, 17184503, 30508567, 33429337, 26686234, 26548330, 30182437, 9502769, 24518357, 15617508, 23654093, 27050279, 32438039, 20041784, 9249773, 22761797, 29301853, 34461308, 32109664, 27888903, 23431047, 26085104, 28145001, 21645898, 22683120, 23623643, 23599654, 22936343, 23422832, 22761969, 8941642, 26523989, 29931853, 24505463, 19916081, 23883163, 30600305, 31100394, 10333389, 28100270, 19888660, 33606190, 21343340, 11164418, 19632679, 22593575, 25548917, 17344580, 18672372, 17331334, 27175606, 28751953, 19322023, 31332430, 31358055, 21657943, 21559365, 10493153, 31647302, 27438015, 31511396, 33747976, 24851052, 29092018, 31753053, 31299237, 21273557, 28555288, 30744358, 21734060, 26246324, 32964731, 24940994, 9664080, 27401460, 24373748, 20176131, 26068142, 27707816, 17531953, 30332439, 30592221, 18039658, 30385871, 30704067, 27084371, 30876530, 20028367, 15450205, 26921684, 15118091, 28099631, 10395289, 19067122, 28169529, 22580899, 25468703, 27031271, 27763549, 29398429, 31167970, 32860619, 9405278, 27459037, 25889601, 26535009, 30576926, 24837748, 30768966, 31767163, 31815695, 16741291, 15677715, 27435541, 32161285, 11291309, 21153157, 25587205, 26721317, 17351764, 23166513, 15654122, 33515402, 29545368, 24443560, 9747026, 32644974, 24352472, 31913546, 29190549, 20887597, 19060325, 25272851, 27909053, 28063230, 17709443, 16185916, 29982529, 30741106, 30486328, 20197419, 32050453, 24412220, 27564380, 31004037, 29169169, 11397707, 32705598, 24489659, 24987033, 22332058, 20073037, 11387232, 32759540, 34558270, 26204136, 29204218, 27918728, 24930699, 20580938, 15904870, 22494195, 24256518, 25413784, 33977967, 11369802, 18799458, 10488949, 9360938, 19433409, 25675507, 12910492, 15888329, 22059152, 32685494, 25754609, 25811180, 18193043, 28013406, 24770487, 30765502, 34615375, 11983917, 32727844, 18187606, 24472543, 26546829, 18771980, 11181749, 26786161, 21377952, 32918994, 16920108, 26040332, 27769814, 17720268, 11445560, 29321129, 25070550, 26700830, 24993279, 25201834, 23862065, 27378433, 28292942, 25504870, 27350674, 28874442, 17766366, 9360301, 20459026, 27998977
26. HSP90B1 (Endoplasmin): listed by NicheNet v1; predicted
27. LRRC4C (Leucine-rich repeat-containing protein 4C): listed by NicheNet v2
28. PF4V1 (Platelet factor 4 variant): listed by OmniPath ligrecextra
29. VCAN (Versican core protein): listed by Cellinker (via LIANA)

Receptor: LDLR
Protein name: Low-density lipoprotein receptor